MNXR106871: 5,10-methylenetetrahydrofolate:D-alanine 2-hydroxymethyltransferase

Reaction: (6R)-5,10-methylene-5,6,7,8-tetrahydrofolate (MNXM1102150) + D-alanine (MNXM1105731) + H2O (WATER) = (6S)-5,6,7,8-tetrahydrofolate (MNXM1103936) + 2-methyl-D-serine (MNXM1371717)
Mass and charge balanced.
Compounds:
- (6R)-5,10-methylene-5,6,7,8-tetrahydrofolate (MNXM1102150; chebi:15636), C20H21N7O6, charge -2, SMILES NC1=NC2=C(C(=O)N1)N1CN(C3=CC=C(C(=O)N[C@@H](CCC(=O)[O-])C(=O)[O-])C=C3)C[C@H]1CN2
- D-alanine (MNXM1105731; chebi:57416), C3H7NO2, charge 0, SMILES C[C@@H]([NH3+])C(=O)[O-]
- H2O (WATER; mnx:WATER), H2O, charge 0, SMILES [H]O[H]
- (6S)-5,6,7,8-tetrahydrofolate (MNXM1103936; chebi:57453), C19H21N7O6, charge -2, SMILES NC1=NC2=C(N[C@@H](CNC3=CC=C(C(=O)N[C@@H](CCC(=O)[O-])C(=O)[O-])C=C3)CN2)C(=O)N1
- 2-methyl-D-serine (MNXM1371717; chebi:134205), C4H9NO3, charge 0, SMILES C[C@@](N)(CO)C(=O)O
EC numbers: 2.1.2.7 (D-alanine 2-hydroxymethyltransferase)

The same reaction in each source database:
- KEGG R01225 (5,10-methylenetetrahydrofolate:D-alanine 2-hydroxymethyltransferase): 5,10-Methylenetetrahydrofolate + D-Alanine + H2O <=> Tetrahydrofolate + 2-Methylserine
- Rhea 10064: (6R)-5,10-methylene-5,6,7,8-tetrahydrofolate + D-alanine + H2O = 2-methylserine + (6S)-5,6,7,8-tetrahydrofolate
- ModelSEED rxn00911 (5,10-Methylenetetrahydrofolate:D-alanine 2-hydroxymethyltransferase; 2-methylserine hydroxymethyltransferase; 5,10-methylenetetrahydrofolate:D-alanine 2-hydroxymethyltransferase; D-alanine 2-hydroxymethyltransferase; R01225): H2O + D-Alanine + 5-10-Methylenetetrahydrofolate = Tetrahydrofolate + 2-Methylserine
